Relations of Homo sapiens GALNT4 in KEGG, through Pathway Commons
These relations were computed from reaction records, so a cited paper may support only one of the underlying steps.

GALNT4 catalyses a step that follows the step catalysed by B3GLCT; ENTPD3; EXTL3; GBGT1; GCNT3; GCNT4; GXYLT1; GYS2; LFNG; MGAT5B; OGT; PLOD3; PNPT1; POFUT1; POGLUT1; POMGNT1; POMT1.
GALNT4 catalyses a step that precedes the step catalysed by AK3; B3GLCT; ENTPD3; ENTPD5; EXTL3; GBGT1; GCNT3; GCNT4; GXYLT1; LFNG; MGAT5B; OGT; PLOD3; PNPT1; POFUT1; POGLUT1; POMGNT1; POMT1.